SynGO synapse annotation of Atp6ap1
GO-CAM causal activity model. Organism: Mus musculus.
Rationale: This annotation is part of a systematic annotation of all synaptic vesicle V-ATPases. Rationale: The luminal V-ATPase is known to be present in the membrane of synaptic vesicles where it drives the import of neurotransmitter molecules via a range of antiporter protein complexes (PMID:28383767). The mammalian V-ATPases consists of a peripheral V1 domain and an integral V0 domain that together play a role in synaptic vesicle proton loading (PMID: 16524922, 32165585). The V1 domain is known to be involved in ATP hydrolysis while the V0 domain is known to be involved in proton translocation across the synaptic vesicle membrane. The annotated paper explores the role of V-ATPase in synaptic vesicle proton loading with regards to synaptic vesicle endo/exocytosis. Figure 1B: V-ATPase tagged subunits expressed in hippocampal neurons shows a punctate fluorescent pattern and colocalises with presynaptic marker Synaptobrevin2-pHluorin (Syb2-pHl) indicating a localisation in presynaptic boutons. Figure 4A and S4: Fluorescence recovery curves of GFP-V1B2 show a decrease in ampltidue in silence conditions (0 mM Ca2+, 1 mM TTX) compared to a depolarised condition (45 mM K+). Similar profiles were observed for subunits GFP-V1A and GFP-V1H. Upon lumenal pH neutralisation (NH4Cl) and alkalinization (FCCP) conditions, fluorescence recovery of GFP-V1B2 is almost completely abolished indicating a crucial role of intravesicular pH as a regulator of V-ATPase assembly at presynaptic boutons. Figure 5A-C: A significant decrease in cumulative exocytosis amplitude is observed in the presence of SaliPhe (70% for V0c-pHl and 65% for Syb2-pHl) indicating that pharmocologically locking the assembly of V-ATPase leads to a decline in release. Figure 7E: Schematic depicts the role of V-ATPase assembly/disassembly in NT uptake coupled to the SV exo/endocytosis cycle.". Experimental description: Dissociated hippocampal cultures from postnatal day 0
Gene products: Atp6ap1

Annotated activities:
1. activity of Atp6ap1 [PMID 28793259]
   part of: synaptic vesicle lumen acidification (occurs in hippocampal formation) [PMID 28793259]